# (p-Aminobenzyl)penicillin
KEGG compound C11749
Also called: Penicillin T

## Properties
* Formula: C16H19N3O4S
* Exact mass: 349.1096
* Mol weight: 349.4048

## Cross-references
* PubChem: 13914
* ChEBI: 7965
* NIKKAJI: J94.622B
